macc1 (ZFIN:ZDB-GENE-091006-3)
Organism: Danio rerio
Type: Gene Ontology causal activity model

Annotated activities:
- macc1 acts causally upstream of or within embryonic cranial skeleton morphogenesis [PMID 23559552]